fluorene-9-bisphenol
Gallus gallus, Comparative Toxicogenomics Database, MeSH C000655605

Effects on cell and tissue processes:
- fluorene-9-bisphenol results in increased positive regulation of cell death, in Liver, Hepatocytes (PMID 33683738)
